Organism: Xenopus laevis
Assembly: Heterotrimer

Components:
1. polg.L (DNA polymerase subunit gamma-1, UniProt Q91684), 1 copy
2. polg2.L (DNA polymerase subunit gamma-2, mitochondrial, UniProt Q9W6G7), 2 copies

EC: 2.7.7.7
Rhea reactions: RHEA:22508
Evidence: biological system reconstruction evidence based on inference from background scientific knowledge used in manual assertion (ECO:0005547)
References: PMID 16464011, PMID 2600078, PMID 2600077

Complex: Mitochondrial DNA polymerase gamma complex
Complex Portal accession: CPX-2095
Also called: DNA polymerase gamma complex; Mitochondrial DNA polymerase

Responsible for DNA synthesis in all replication, recombination, and repair transactions involving mitochondrial DNA. Utilizes a wide variety of DNA substrates, being most efficient on substrates with high primer density.

Gene Ontology: DNA binding (GO:0003677); mitochondrial matrix (GO:0005759); mitochondrial DNA replication (GO:0006264); DNA-directed DNA polymerase activity (GO:0003887); gamma DNA polymerase complex (GO:0005760)